AQ4N
Homo sapiens, Comparative Toxicogenomics Database, MeSH C094428

Interactions in context:
- CYP2B6 protein results in increased metabolism of AQ4N (PMID 15712360)
